Molecular mechanism of DSS-induced colitis in murine model
NOD2-Nitric Oxide-responsive MicroRNA-146a Activates Sonic Hedgehog Signaling to Orchestrate Inflammatory Responses in Murine Model of Inflammatory Bowel Disease. Devram Sampat Ghorpade, et al. J Biol Chem. 2013 Nov 15;288(46):33037-33048. PMC3829153, F8

Molecular mechanism of DSS-induced colitis in murine model. NOD2-triggered iNOS/NO regulates miR-146a expression through transcription factors, NF-κB, PU.1, HSF2, and Oct-1. miR-146a thus produced targets Numb mRNA, leading to reduced expression of NUMB and activation of SHH signaling. Overall, NOD2/NO pathway establishes cross-talk with SHH pathway via miR-146a-mediated degradation of NUMB to control inflammatory responses.

Possible Mus musculus genes, matched automatically to the figure's text: Shh, Nod2, Numb, Stk36, Sufu, Hsf2, Gli2, Gli1, Ptch1, Smo
